One subsystem of Bordbar2011_TissueSpecific-Myocyte_MetablicNetwork (BioModels MODEL1111070002), a genome-scale metabolic model of Homo sapiens: 1 reaction and 1 gene.

1. histidase
   L-Histidine <-> Ammonium + Urocanate  (cytoplasm)
   Genes: NM_002108.2

Subsystem: Histidine Metabolism